Data on one enzyme class from the literature (BRENDA) (part 3 of 3)
Reaction: dCTP + H2O = dCMP + diphosphate
Natural substrates and products in Escherichia phage T2: dCTP + H2O -> dCMP + diphosphate (the enzyme is essential for normal development of all T-even phages. It prevents the incorporation of dC into phage DNA by hydrolyzing dCTP and dCDP. No role of the T4 dCTPase protein in either the host-dependent or the host-independent exclusion of phage T2 by T4) [Gary 1998]
Substrates and products in Escherichia phage T2: dCDP + H2O -> ? [Zimmerman 1961]; dCTP + H2O -> dCMP + diphosphate [Zimmerman 1961, Gary 1998]
Metals and ions in Escherichia phage T2: Mg2+ (required) [Zimmerman 1961]
Inhibitors (-) in Escherichia phage T2: dCDP (competitive inhibition of hydrolysis of dCTP) [Zimmerman 1961]; dCMP (competitive inhibition of hydrolysis of dCTP and dCDP) [Zimmerman 1961]; dCTP (competitive inhibition of hydrolysis of dCDP) [Zimmerman 1961]; F- [Zimmerman 1961]
pH optimum in Escherichia phage T2: 9 [Zimmerman 1961]
pH range in Escherichia phage T2: 8-10 (pH 8.0: about 55% of maximal activity, pH 10.0: about 35% of maximal activity) [Zimmerman 1961]
Natural substrates and products in Tequatrovirus T4: dCTP + H2O -> dCMP + diphosphate (the enzyme is essential for normal development of all T-even phages. It prevents the incorporation of dC into phage DNA by hydrolyzing dCTP and dCDP. No role of the T4 dCTPase protein in either the host-dependent or the host-independent exclusion of phage T2 by T4) [Gary 1998]
Substrates and products in Tequatrovirus T4: dCTP + H2O -> dCMP + diphosphate [Allen 1983, Chiu 1982, Mosig 1998, Gary 1998]
Subunits in Tequatrovirus T4: dCTPase-dUTPase is an enzyme activity of the dNTP-synthesizing complex, SDS-PAGE [Allen 1983]
Molecular weight in Tequatrovirus T4: 59000 Da (dCTPase-dUTPase is an enzyme activity of the dNTP-synthesizing complex) [Allen 1983]
Natural substrates and products in Mycoplasma mycoides: dCTP + H2O -> dCMP + diphosphate (enzyme of salvage synthesis of pyrimidine deoxyribonucleotides) [Neale 1983]
Substrates and products in Mycoplasma mycoides: dCTP + H2O -> dCMP + diphosphate [Neale 1983]

Enzyme: EC 3.6.1.12: dCTP diphosphatase.
Protein in Escherichia phage T2: Escherichia coli infected with bacteriophage T2r+, activity found in uninfected cells is 0.1% or less of that found in uninfected cells [Zimmerman 1961]; studied in [Gary 1998]
Protein in Tequatrovirus T4: dCTPase-dUTPase is an enzyme activity of the dNTP-synthesizing complex [Allen 1983, Chiu 1982]; studied in [Mosig 1998, Gary 1998]
Names used in Tequatrovirus T4: dCTPase-dUTPase (is an enzyme activity of the dNTP-synthesizing complex) [Allen 1983]
Protein in Mycoplasma mycoides: subsp. mycoides [Neale 1983]

References:
[Neale 1983] Neale, G.A.M.; Mitchell, A.; Finch, L.R. Enzymes of pyrimidine deoxyribonucleotide metabolism in Mycoplasma mycoides subsp. mycoides (1983), J. Bacteriol., 156, 1001-1005.
[Allen 1983] Allen, J.R.; Lasser, G.W.; Goldman, D.A.; Booth, J.W.; Mathews, C.K. T4 phage deoxyribonucleotide-synthesizing enzyme complex. Further studies on enzyme composition and regulation (1983), J. Biol. Chem., 258, 5746-5753.
[Chiu 1982] Chiu, C.S.; Cook, K.S.; Greenberg, G.R. Characteristics of a bacteriophage T4-induced complex synthesizing deoxyribonucleotide (1982), J. Biol. Chem., 257, 15087-15097.
[Zimmerman 1961] Zimmerman, S.B.; Kornberg, A. Deoxycytidine di- and triphosphate cleavage by an enzyme formed in bacteriophage-infected Escherichia coli (1961), J. Biol. Chem., 236, 1480-1486.
[Mosig 1998] Mosig, G.; Colowick, N.E.; Pietz, B.C. Several new bacteriophage t4 genes, mapped by sequencing deletion endpoints between genes 56 (dCTPase) and dda (a DNA-dependent ATPase-helicase) modulate transcription (1998), Gene, 223, 143-155.
[Gary 1998] Gary, T.P.; Colowick, N.E.; Mosig, G. A species barrier between bacteriophages T2 and T4: exclusion, join-copy and join-cut-copy recombination and mutagenesis in the dCTPase genes (1998), Genetics, 148, 1461-1473.